Reaction: H+ + NADPH + O2 + Benzoyl-CoA <-> NADP+ + 2,3-Dihydro-2,3-dihydroxybenzoyl-CoA (SABIO-RK)
MetaNetX Reaction: MNXR131840

Azoarcus evansii: benzoyl-CoA 2,3-dioxygenase (EC 1.14.13.208), boxB (Q9AIX7), boxA (Q9AIX6), boxC (Q84HH6), boxA (Q9AIX6). Source: New enzymes involved in aerobic benzoate metabolism in Azoarcus evansii (PMID 15458418).
  - Benzoyl-CoA + O2 + H+ + NADPH => NADP+ + 2,3-Dihydro-2,3-dihydroxybenzoyl-CoA; rate law Michaelis-Menten; 22 °C; concentration(Benzoyl-CoA) 0.0002 M, concentration(unknown compound) 1.7e-07 M, Km(Benzoyl-CoA) 3e-05 ± 1e-05 M, concentration(unknown compound) 5.1e-06 M, concentration(unknown compound) 6e-06 M, concentration(NADPH) 0.0006 M